Type: small molecule
Organism: Homo sapiens

Curated causal relations that act on it:
ACADM (Medium-chain specific acyl-CoA dehydrogenase, mitochondrial) up-regulates the quantity of [this small molecule] by chemical modification.
  Evidence (PMID 3035565; Homo sapiens): Medium-chain acyl-CoA dehydrogenase (MCAD; acyl-CoA: (acceptor) 2,3- oxidoreductase, EC 1.3.99.3) is one of three similar enzymes that catalyze the initial step of fatty acid beta-oxidation.

octanoyl-CoA (small molecule) up-regulates the quantity of [this small molecule] as its precursor.
  Evidence (PMID 3035565; Homo sapiens): Medium-chain acyl-CoA dehydrogenase (MCAD; acyl-CoA: (acceptor) 2,3- oxidoreductase, EC 1.3.99.3) is one of three similar enzymes that catalyze the initial step of fatty acid beta-oxidation.

ECHS1 (Enoyl-CoA hydratase, mitochondrial) down-regulates the quantity of [this small molecule] by chemical modification.
  Evidence (PMID 40804397; Homo sapiens): The ECHS1 (short-chain enoyl-CoA hydratase 1) gene is critical for mitochondrial fatty acid β-oxidation and branched-chain amino acid metabolism. In particular, enzymatic assays and molecular characterization from the late 20th to early 21st century confirmed that ECHS1 catalyzes the hydration of short-chain enoyl-CoA, a key step in mitochondrial β-oxidation, essential for metabolic stability.

Regulated entity: trans-oct-2-enoyl-CoA(4-)
Identifier: CHEBI:62242